threonine degradation II

Organism: Homo sapiens
Source: HumanCyc 17.1

Steps:
1. L-threonine + NAD+ => 2 H+ + NADH + 2-amino-3-oxobutanoate (EC 1.1.1.103; THREODEHYD-RXN)
   no enzyme is linked to this step in the database
2. H+ + coenzyme A + 2-amino-3-oxobutanoate <=> glycine + acetyl-CoA (EC 2.3.1.29; AKBLIG-RXN)
   enzyme: 2-amino-3-ketobutyrate coenzyme A ligase, mitochondrial, encoded by GCAT; located in mitochondrion

Genes (1): GCAT

Identifier: THREONINE-DEG2-PWY
Synonyms: threonine dehydrogenase pathway; TDG pathway
Pathway class: L-threonine Degradation
Evidence: computational, experimental
References: PMID 728468

Summary:
General Background L-threonine is an indispensable amino acid. It is degraded by a complex network of pathways and regulatory signals. Two of the major routes for the degradation of L-threonine are known to occur both in mammals and in microorganisms. In the first route threonine is catabolized to ammonia and 2-oxobutanoate, which is rapidly and irreversibly converted to propanoyl-CoA and formate. In the second route threonine is catabolized to form L-2-amino-3-oxobutanoate, which is cleaved, forming glycine and acetyl-CoA (see threonine degradation II). About This Pathway The threoine dehydrogenase-based pathway is the primary route of L-threonine degradation in both prokaryotes and eukaryotes. Threoine dehydrogenase catalyzes the oxidation of threonine by NAD+ to L-2-amino-3-oxobutanoate. The later is converted into glycine and acetyl-CoA. The pathway has been described in mammals [PMID 728468]. Threonine dehydrogenase has been purified from chicken liver mitochondria [PMID 7028754], goat liver mitochondria [PMID 3888978], and porcine liver mitochondria [PMID 7827500].
